MNXR156231: CDP-ethanolamine: diacylglycerol ethanolamine phosphotransferase (18:2(9Z,12Z)/18:3(9Z,12Z,15Z))

Reaction: 1,2-Diacyl-sn-glycerol(18:2(9Z,12Z)/18:3(9Z,12Z,15Z)) (MNXM1091556) + CDP-ethanolamine (MNXM1103456) = Phosphatidylethanolamine(18:2(9Z,12Z)/18:3(9Z,12Z,15Z)) (MNXM1093893) + CMP (MNXM1103302)
Not balanced or not checked.

The same reaction in each source database:
- BiGG ETHAPT_LNA_ALNA_c (CDP-ethanolamine: diacylglycerol ethanolamine phosphotransferase (18:2(9Z,12Z)/18:3(9Z,12Z,15Z))): CMP C9H12N3O8P + H+ + Phosphatidylethanolamine(18:2(9Z,12Z)/18:3(9Z,12Z,15Z)) = CDPethanolamine C11H19N4O11P2 + 1,2-Diacyl-sn-glycerol(18:2(9Z,12Z)/18:3(9Z,12Z,15Z))
